Ortholog: bantam
KEGG ortholog K16736
Symbol: BAN

Pathways:
  Apoptosis - fly (map04214)
  Hippo signaling pathway - fly (map04391)

Functional classification:
  KEGG Orthology (KO) > Brite Hierarchies > RNA family > Non-coding RNAs
  Non-coding RNAs > Other RNA > Unclassified

Genes in model organisms:
  Drosophila melanogaster (fruit fly): mir-ban

References:
  Brennecke J et al. bantam encodes a developmentally regulated microRNA that controls cell proliferation and regulates the proapoptotic gene hid in Drosophila. Cell 113:25-36 (2003) doi:10.1016/S0092-8674(03)00231-9
